MNXR154232: Acyl CoA dehydrogenase Phenyldecanoyl CoA

Reaction: Phenyl deca 2 enoyl CoA + FADH2 = Phenyl Decanoyl CoA Phe C100CoA + FAD
Not balanced or not checked.
Compounds:
- Phenyl deca 2 enoyl CoA (MNXM1093833; biggM:pdca2coa)
- FADH2 (MNXM1105762; chebi:58307), C27H33N9O15P2, charge -2, SMILES CC1=CC2=C(C=C1C)N(C[C@H](O)[C@H](O)[C@H](O)COP(=O)([O-])OP(=O)([O-])OC[C@H]1O[C@@H](N3C=NC4=C3N=CN=C4N)[C@H](O)[C@@H]1O)C1=C(N2)C(=O)NC(=O)N1
- Phenyl Decanoyl CoA Phe C100CoA (MNXM1093834; biggM:pdcacoa)
- FAD (MNXM1364149; chebi:57692), C27H33N9O15P2, charge 0, SMILES CC1=CC2=C(C=C1C)N(C[C@H](O)[C@H](O)[C@H](O)COP(=O)(O)OP(=O)(O)OC[C@H]1O[C@@H](N3C=NC4=C3N=CN=C4N)[C@H](O)[C@@H]1O)C1=NC(=O)NC(=O)C1=N2

The same reaction in each source database:
- BiGG ACOAD12f (Acyl CoA dehydrogenase Phenyldecanoyl CoA): Flavin adenine dinucleotide reduced + Phenyl deca 2 enoyl CoA = Flavin adenine dinucleotide oxidized + Phenyl Decanoyl CoA  Phe C100CoA
